photorespiration I

Organism: Arabidopsis thaliana
Source: AraCyc PMN 17

Identifier: PWY-181
Pathway class: Photorespiration
Linked pathways: glycolate -> glycolate and glyoxylate degradation II; hydrogen peroxide -> superoxide radicals degradation; 3-phospho-D-glycerate -> Calvin-Benson-Bassham cycle; D-ribulose-1,5-bisphosphate -> Calvin-Benson-Bassham cycle
References: PMID 11154287, 11309139, 15980259, 15012254, 11299007, 15272076, 30606819

Summary:
Supporting evidence for this pathway in Arabidopsis thaliana col: This pathway is on the list of Ubiquitous Plant Pathways (UPP) that was generated for the COMET project, which includes pathways that are thought to be present in all or most land plants. All UPP pathways are automatically imported into databases regardless of Pathologic predictions. Summary from MetaCyc: General Background EC 4.1.1.39, commonly referred to as ribulose bisphosphate carboxylase/oxygenase or RubisCO, is a bifunctional enzyme that catalyzes both the carboxylation and oxygenation of D-ribulose-1,5-bisphosphate (RuBP). The carboxylation process is generally known as CO2 fixation (see Calvin-Benson-Bassham cycle) whereas the oxygenation process is known as photorespiration (this pathway). The two substrates (CO2 and O2) are competitive with regard to RubisCO, so that an increase in CO2 concentration inhibits oxygenation and vice versa. An important factor influencing the rate of oxygenation is temperature, as photorespiration is enhanced by high temperature. The reasons for this are twofold: (i) as temperatures increase the solubility of CO2 diminishes more rapidly than that of O2 and (ii) the specificity factor (Ω) of RubisCO (which represents a measure of the relative specificity for CO2) decreases with increasing temperatures between 7°C and 35°C. While the carboxylation reaction results in two molecules of 3-phospho-D-glycerate, which are processed in the Calvin-Benson-Bassham cycle, the oxygenation reaction forms one molecule of 3-phospho-D-glycerate and one molecule of 2-phosphoglycolate (2PG). The latter cannot be used in the Calvin-Benson-Bassham cycle and, instead, is salvaged in the photorespiration pathway. While photorespiration is essential for the viability of all organisms that perform oxygenic photosynthesis, including cyanobacteria and C3 plants, at ambient CO2 conditions [PMID 18957552, 26994478], the photorespiratory cycle results in carbon, nitrogen and energy losses, and, unlike true respiration, does not produce ATP or reducing power. As a matter of fact, despite its name photorespiration does not involve neither light nor respiration. About This Pathway The main features of the photorespiration pathway include: (i) the conversion of 2-phosphoglycolate into glycine; (ii) the processing of two glycines into L-serine, CO2 and ammonia; and (iii) the conversion of L-serine into 3-phospho-D-glycerate, which is directed towards CO2 fixation via the Calvin-Benson-Bassham cycle. The first step of the pathway involves the dephosphorylation of 2-phosphoglycolate, which not only recycles phosphate but also prevents accumulation of this compound, which is a potent inhibitor of EC 5.3.1.1. The next step is the oxidation of glycolate to glyoxylate. In plants glycolate is exported to the cytoplasm where it is oxidized in the peroxisomes to glyoxylate by EC 1.1.3.15. The hydrogen peroxide generated during this step is detoxified by catalases (see superoxide radicals degradation; [PMID 15012254]) in the peroxisome. This step is catalyzed by a different enzyme in chlorophytes and cyanobacteria (see photorespiration III and photorespiration III). Glyoxylate is converted into glycine by two different enzymes: EC 2.6.1.45 and EC 2.6.1.4. One of the glycine molecues is converted by EC 1.4.1.27, to CO2, ammonia, and a single carbon that is transferred to tetrahydrofolate, forming 5,10-methylenetetrahydrofolate. The methylene group is then transferred to the second glycine molecule by EC 2.1.2.1, forming L-serine. The serine molecue feeds back into EC 2.6.1.45, closing a cycle. The main carbon molecule produced by this cycle is 3-hydroxypyruvate, which is reduced into D-glycerate by EC 1.1.1.29. The pathway ends with the phosphorylation of glycerate to 3-phospho-D-glycerate, which re-enters the Calvin cycle. The phosphorylation is performed by different enzymes in cyanobacteria vs. other photosynthetic organisms. The outcome of photorespiration in photosynthetic cells is loss of carbon via CO2 release, as well as loss of energy, yet the pathway is essential at atmospheric concentrations of CO2. The biological function of photorespiration is not clear. One possibility is that photorespiration is necessary under conditions of high light intensity and low CO2 concentration to dissipate excess ATP and NADPH from the photosynthesis light reactions, and prevent damage to the photosynthetic apparatus [PMID 11299007]. Another explanation is that the pathway is necessary for the assimilation of nitrate [PMID 15272076]. Engineering tobacco plants by intorducing into the chloroplasts synthetic glycolate metabolic pathways that are thought to be more efficient than the native pathway and blocking glycolate export from the chloroplast resulted in improved photosynthetic quantum yield by 20-40% [PMID 30606819].

Reaction steps:
1. D-ribulose-1,5-bisphosphate + dioxygen => 2-phosphoglycolate + 3-phospho-D-glycerate + 2 H+ (EC 1.13.11; RXN-961)
   enzyme: ribulose bisphosphate oxygenase, encoded by ATCG00490.1. Note: The RUBISCO large subunit is chloroplast encoded.
   enzyme: ribulose bisphosphate oxygenase, encoded by rbcS3B (AT5G38410), rbcS1A (AT1G67090). Note: The RUBISCO small subunit is nuclear encoded by a small gene family. Four genes (rbcS1A, rbcS1B, rbcS2B, rbcS3B) have been described in this gene family and each is differentially regulated by light.
2. H2O + 2-phosphoglycolate => glycolate + phosphate (EC 3.1.3.18; GPH-RXN)
   enzyme: phosphoglycolate phosphatase, gene not recorded; located in chloroplast. Note: A mutant of the phosphoglycolate phosphatase gene has been reported in Arabidopsis.
   enzyme: phosphoglycolate phosphatase, encoded by AT5G36790, AT5G36700, AT5G47760
3. glycolate + dioxygen => glyoxylate + hydrogen peroxide (EC 1.1.3.15; RXN-969)
   no enzyme is linked to this step in the database
4. glyoxylate + L-serine <=> 3-hydroxypyruvate + glycine (EC 2.6.1.45; SERINE--GLYOXYLATE-AMINOTRANSFERASE-RXN)
   enzyme: Serine--glyoxylate aminotransferase, encoded by AGT1 (AT2G13360.1). Note: In Arabidopsis, the donor for aminotransfer can either be a serine or a glutamate [PMID 11154287]. Serine:glyoxylate aminotransferase encoded by AGT1 is a homodimer. The purified recombinant protein has the highest activity with the serine:glyoxylate transamination. It also catalyzed alanine:glyoxylate transamination and serine:pyruvate transamination with much lower specific activity.
5. H+ + 3-hydroxypyruvate + NADH <=> D-glycerate + NAD+ (EC 1.1.1.29; GLYCERATE-DEHYDROGENASE-RXN)
   enzyme: hydroxypyruvate reductase, encoded by AT1G68010; located in peroxisome, chloroplast
6. D-glycerate + ATP => H+ + 3-phospho-D-glycerate + ADP (EC 2.7.1.31; GLY3KIN-RXN)
   enzyme: D-glycerate 3-kinase, encoded by AT1G80380; evidence: PMID 15980259. Note: D-glycerate 3-kinase catalyzes the last reaction of the photorespiratory C2 cycle and is one of the core enzymes of plant carbon assimilation. This enzyme converts glycerate into 3-phosphoglycerate (3PGA). The Arabidopsis thaliana protein GLYK was purified from Arabidopsis leaves using a combination of hydrophobic interaction, ion exchange and affinity chromatography [PMID 15980259]. The resulting purified enzyme was shown to have a specific activity of 54 μmol.min^-1.mg^-1 protein. Digestion of the purified enzyme was used to determine the sequence of protein fragments and allowed for the isolation of the Arabidopsis gene (GLYK) encoding the enzyme. The function of the protein encoded by the GLYK gene was confirmed by heterologously expressing it into and purifying from E. coli. The protein thereby obtained was shown to have a specific activity of 28 μmol.min^-1.mg^-1 protein [PMID 15980259].
   enzyme: glycerate kinase, encoded by AT1G80380; evidence: PMID 15980259. Note: D-glycerate 3-kinase catalyzes the last reaction of the photorespiratory C2 cycle and is one of the core enzymes of plant carbon assimilation. This enzyme converts glycerate into 3-phosphoglycerate (3PGA). The Arabidopsis thaliana protein GLYK was purified from Arabidopsis leaves using a combination of hydrophobic interaction, ion exchange and affinity chromatography [PMID 15980259]. The resulting purified enzyme was shown to have a specific activity of 54 μmol.min^-1.mg^-1 protein. Digestion of the purified enzyme was used to determine the sequence of protein fragments and allowed for the isolation of the Arabidopsis gene (GLYK) encoding the enzyme. The function of the protein encoded by the GLYK gene was confirmed by heterologously expressing it into and purifying from E. coli. The protein thereby obtained was shown to have a specific activity of 28 μmol.min^-1.mg^-1 protein [PMID 15980259].
7. L-glutamate + glyoxylate <=> 2-oxoglutarate + glycine (EC 2.6.1.4; GLYCINE-AMINOTRANSFERASE-RXN)
   enzyme: glycine transaminase, encoded by AOAT1 (AT1G23310); located in peroxisome; evidence: PMID 12631323, 12529529. Note: AOAT1 (GGAT1) is peroxisomal located. Knock-out plants have reduced activity of AOAT, GPAT (glutamate:pyruvate aminotransferase), AGAT (alanine:glyoxylate aminotransferase) and GGAT (glutamate:glyoxylate aminotransferase). The GGAT and AGAT activities were reduced most drastically. These indicate AOAT1 is primarily involved in photorespiration[PMID 12631323]. Similary, AOAT2 (GGAT2), which is predicted to be located in the peroxisome, is likely involved in photorespiration. In vitro assay of the recombinant proteins indicated that GGAT1 and GGAT2 have four aminotransferase activities, namely GGAT, AGAT, GPAT and AOAT. The two recombinant proteins exhibited very similar Km values towards amino acid substrates glutamate and alanine, as well as the oxoacid substrates glyoxylate, pyruvate and 2-oxoglutarate[PMID 12529529].
   enzyme: glyoxylate aminotransferase, encoded by AGT1 (AT2G13360.1). Note: In Arabidopsis, the donor for aminotransfer can either be a serine or a glutamate [PMID 11154287]. Serine:glyoxylate aminotransferase encoded by AGT1 is a homodimer. The purified recombinant protein has the highest activity with the serine:glyoxylate transamination. It also catalyzed alanine:glyoxylate transamination and serine:pyruvate transamination with much lower specific activity.
   enzyme: glycine transaminase, encoded by AOAT2 (AT1G70580); located in peroxisome; evidence: PMID 12529529. Note: In vitro assay of the recombinant proteins indicated that GGAT1 and GGAT2 have four aminotransferase activities, namely GGAT, AGAT, GPAT and AOAT. The two recombinant proteins exhibited very similar Km values towards amino acid substrates glutamate and alanine, as well as the oxoacid substrates glyoxylate, pyruvate and 2-oxoglutarate[PMID 12529529]. AOAT2 (GGAT2), which is predicted to be located in the peroxisome, is likely involved in photorespiration.
   follows step 3
8. glycine + a 5,10-methylenetetrahydrofolate + H2O <=> L-serine + a tetrahydrofolate (EC 2.1.2.1; GLYOHMETRANS-RXN)
   enzyme: serine hydroxymethyltransferase, encoded by AT4G37930; evidence: PMID 16661733, 15659103, 2201683, 1536856, 8480361, 15888445. Note: A mutant of the serine hydroxymethyltransferase (originally called stm [PMID 16661733] and later renamed shmt1 [PMID 15659103] and shm1 [PMID 10806255]) has been reported in Arabidopsis [PMID 16661733] and later mapped to AT4G37930. Several potential homologs of this enzyme are reported for Arabidopsis (see Gene-Reaction schematic below). Serine hydroxymethyltransferase (SHMT) catalyzes the reversible conversion of 5,10-methylene-tetrahydrofolate and glycine to form serine and tetrahydrofolate. It was demonstrated that this enzyme possesses a second catalytic activity converting 5,10-methenyl-tetrahydrofolate to 5-formyl-tetrahydrofolate in the presence of glycine as shown for isolated SHMT from rabbit liver and E. coli [PMID 2201683] [PMID 1536856]. The SHMT prefers polyglutamylated substrates (Km = 40 uM) to monoglutamylated substrates (140 uM). This enzyme is thought to be the main catalyst for 5-formyl-tetrahydrofolate (5-CHO-THF) formation in plants as well but a spontaneous hydrolysis of 5,10-methenyl-tetrahydrofolate to 5-CHO-THF may also occur [PMID 11087421, 15888445]. The role of 5-CHO-THF in the C1-metabolism still remains to be solved. 5-CHO-THF is the most stable natural folate and the only one that does not serve as a cofactor in one-carbon metabolism. Instead, 5-CHO-THF is a potent inhibitor of SHMT and most other folatedependent enzymes in vitro and thought to be regulated by 5-formyltetrahydrofolate cycloligase during photorespiration [PMID 8480361] [PMID 15888445].
   enzyme: glycine hydroxymethyltransferase, encoded by AT4G13930, AT1G22020, AT1G36370, AT5G26780, AT4G13890, AT4G32520
   enzyme: serine hydroxymethyltransferase, gene not recorded; located in mitochondrion; evidence: PMID 2201683, 1536856, 11087421, 8480361, 15888445. Note: A mutant of the serine hydroxymethyltransferase has been reported in Arabidopsis and later mapped to AT4G37930, but several potential homologs of this enzyme are reported for Arabidopsis (see Gene-Reaction schematic below). Serine hydroxymethyltransferase (SHMT) catalyzes the reversible conversion of 5,10-methylene-tetrahydrofolate and glycine to form serine and tetrahydrofolate. It was demonstrated that this enzyme possesses a second catalytic activity converting 5,10-methenyl-tetrahydrofolate to 5-formyl-tetrahydrofolate in the presence of glycine as shown for isolated SHMT from rabbit liver and E. coli [PMID 2201683] [PMID 1536856]. The SHMT prefers polyglutamylated substrates (Km = 40 uM) to monoglutamylated substrates (140 uM). This enzyme is thought to be the main catalyst for 5-formyl-tetrahydrofolate (5-CHO-THF) formation in plants as well but a spontaneous hydrolysis of 5,10-methenyl-tetrahydrofolate to 5-CHO-THF may also occur [PMID 11087421]. The role of 5-CHO-THF in the C1-metabolism still remains to be solved. 5-CHO-THF is the most stable natural folate and the only one that does not serve as a cofactor in one-carbon metabolism. Instead, 5-CHO-THF is a potent inhibitor of SHMT and most other folatedependent enzymes in vitro and thought to be regulated by 5-formyltetrahydrofolate cycloligase during photorespiration [PMID 8480361] [PMID 15888445].
9. glycine + a tetrahydrofolate + NAD+ <=> a 5,10-methylenetetrahydrofolate + ammonium + CO2 + NADH (EC 1.4.1.27; GCVMULTI-RXN)
   enzyme: glycine cleavage system, encoded by AT4G33010, AT1G11860, AT1G32470
   enzyme: glycine decarboxylase, encoded by AT2G35120.1
   follows step 7

Genes (33): rbcL, RBCS3B, RBCS1A, AT5G36790, PGLP1, PGLP2, AGT, HPR, AT1G80380, GGT1, AOAT2, SHM1, SHM4, SHM6, SHM7, SHM2, EDA36, SHM3, GLDP1, AT2G35120, AT1G11860, AT1G32470, RBCS1B, RBCS2B, ATMG00280, AT2G33255, AT1G72190, AT1G79870, HPR3, AT2G45630, AN, AT5G28310, GDCH
